mannose PTS system EIIAB component
KEGG ortholog K02794
Symbol: manX
EC: 2.7.1.191

[Reactions catalysed]
- Protein N(pi)-phospho-L-histidine + D-Mannose <=> Protein histidine + D-Mannose 6-phosphate (R02630)

[Pathways]
- Fructose and mannose metabolism (map00051)
- Amino sugar and nucleotide sugar metabolism (map00520)
- Metabolic pathways (map01100)
- Phosphotransferase system (PTS) (map02060)

[Functional classification]
- KEGG Orthology (KO) > Brite Hierarchies > Protein families: signaling and cellular processes > Transporters
- Enzymes > 2. Transferases > 2.7  Transferring phosphorus-containing groups > 2.7.1  Phosphotransferases with an alcohol group as acceptor > 2.7.1.191  protein-Npi-phosphohistidine---D-mannose phosphotransferase
- Transporters > Phosphotransferase system (PTS) > Enzyme II > Mannose-specific II component

[Genes in model organisms]
- Escherichia coli K-12 MG1655: manX

[Cross-references]
- COG: COG2893 COG3444
- GO: 0022870
- TC: 4.A.6.1

[References]
- Stolz B et al. The mannose transporter of Escherichia coli. Structure and function of the IIABMan subunit. J Biol Chem 268:27094-9 (1993) PMID:8262947
- Rhiel E et al. The mannose transporter of Escherichia coli K12: oligomeric structure, and function of two conserved cysteines. Biol Chem Hoppe Seyler 375:551-9 (1994) PMID:7811395
